Pathway figure: The de novo hexosamine biosynthetic pathway (HBP) and GlcNAc salvage pathway
Paper: Chemical tools to explore nutrient-driven O-GlcNAc cycling. Eun J. Kim, et al. Crit Rev Biochem Mol Biol. 2014 Jul-Aug;49(4):327-342. PMC6396312, F1

Caption: The de novo hexosamine biosynthetic pathway (HBP) and GlcNAc salvage pathway. In most cell types, 2–5% of cellular glucose (Glc) enters the HBP, resulting in the end product, UDP-GlcNAc. UDP-GlcNAc can be used by OGT to catalyze the addition of GlcNAc to nuclear and cytoplasmic proteins, whereas OGA catalyzes the removal of the O-GlcNAc PTM. GFAT is the rate-limiting enzyme for the HBP. GK, glucokinase; G-6-Pase, glucose-6-phosphate isomerase; GFAT, glutamine:fructose-6-phosphate amidotransferase; GAT, acetyl-CoA:D-glucosamine-6-phosphate N-acetyltransferase; GNK, GlcNAc kinase; AGM, phosphor-N-acetylglucosamine mutase; AGX1, UDP-GlcNAc pyrophosphorylase. (see colour version of this figure at www.informahealthcare.com/bmg).
